MNXR133408: peroxidase

Reaction: 3-Hydroxy-alpha-methyl-DL-tyrosine + H2O2 = Acceptor + 2 H2O
Not balanced or not checked.
Compounds:
- 3-Hydroxy-alpha-methyl-DL-tyrosine (MNXM167651; chebi:180994), C10H13NO4, charge 0, SMILES CC(N)(CC1=CC(O)=C(O)C=C1)C(=O)O
- H2O2 (MNXM732620; chebi:16240), H2O2, charge 0, SMILES [H]OO[H]
- Acceptor (MNXM8975; keggC:C00028)
- H2O (WATER; mnx:WATER), H2O, charge 0, SMILES [H]O[H]
EC numbers: 1.11.1.7 (peroxidase)

The same reaction in each source database:
- SABIO-RK 7654: H2O2 + DL-alpha-Methyldopa = 2 H2O + Oxidized donor
